Production of salidroside in metabolically engineered Escherichia coli
Production of salidroside in metabolically engineered Escherichia coli. Yanfen Bai, et al. Sci Rep. 2014;4:6640. PMC4200411, Figure 1

(a) The artificial synthetic pathway for salidroside (1) production from 2 consisting of enzymes, yeast pyruvate decarboxylase ARO10, endogenous ADH of E. coli, and UGT73B6 from Rhodiola. (b) Metabolic flux enhancement of precursor supply of 2. Single arrows represent one-step conversions, while single dashed arrows represent multiple steps. Bold arrows represent gene overexpression. The dashed lines indicate feedback inhibitions. The fork arrows represent gene deletion. Abbreviations: G6P, 6-phosphate-D-glucose; PYR, pyruvate; G3P, glyceraldehyde-3-phosphate; F6P, fructose-6-phosphate; PEP, phosphoenolpyruvate; E4P, erythrose 4-phosphate; UDP-glucose, Uridine 5′-diphosphoglucose; DAHP, 3-deoxy-arabino-heptulonate7-phosphate; DHQ, 3-dehydroquinic acid; CHA, chorismic acid; DHS, dehydroshikimate; SHIK, shikimate; S3P, shikimate 3-phosphate; EPSP, 5-enolpyruvylshikimate-3-phosphate; CHA, chorismate; PP, phenylpyruvate; PHE, phenylalanine; 4HPP, 4-hydroxyphenylpyruvate; TYR, tyrosine; AroG*, feedback resistant mutant of AroG; TyrA*, feedback resistant mutant of TyrA; FeaB, phenylacetaldehyde dehydrogenase; ADH, alcohol dehydrogenase.

Candidate Homo sapiens genes, from OCR of the figure and alias matching: ADH4, ADH1B, ADH1C, GIP, ADH6, ADH7, TCFL5, ADH1A, PAEP, ADH5, ADHFE1, TYR
